Organism: Homo sapiens

Complexes listed under this subunit:
- [this subunit] x8 [PDB; PDB:9jsv, PDB:9jsx, PDB:9jst, PDB:9jsw, PDB:9jsu]

Subunit: PMEL